EC 2.7.1.40: pyruvate kinase (BRENDA) (part 10 of 17)
Reaction: ATP + pyruvate = ADP + phosphoenolpyruvate

Protein in Trypanosoma brucei: studied in [Callens 1992, Flynn 1981, Kayne 1973, Flynn 1980, Ernest 1998]
Substrates and products in Trypanosoma brucei: ADP + phosphoenolpyruvate -> ATP + pyruvate [Callens 1992, Flynn 1981, Kayne 1973, Ernest 1998]; specificity overview [Kayne 1973]; ADP + phosphoenolpyruvate -> ATP + pyruvate (best nucleoside diphosphate substrate) [Flynn 1980]; ADP + phosphoenolpyruvate -> ATP + pyruvate (positive cooperativity for phosphoenolpyruvate) [Flynn 1980]; CDP + phosphoenolpyruvate -> CTP + pyruvate (less effective than ADP) [Flynn 1980]; GDP + phosphoenolpyruvate -> GTP + pyruvate (less effective than ADP) [Flynn 1980]; preferred: purine nucleotides [Flynn 1980]; UDP + phosphoenolpyruvate -> UTP + pyruvate (less effective than ADP) [Flynn 1980]; GDP + phosphoenolpyruvate -> GTP + pyruvate [Ernest 1998]
Metals and ions in Trypanosoma brucei: Mg2+ (requirement) [Callens 1992, Flynn 1980]; Mg2+ (kinetics) [Callens 1992]; Mn2+ (requirement) [Callens 1992, Flynn 1980]; Mn2+ (kinetics) [Callens 1992]; Na+ (activation, can replace K+) [Flynn 1981]; K+ (requirement) [Flynn 1980]; K+ (inhibits above 100 mM) [Flynn 1980]; monovalent cation (requirement) [Flynn 1980]; Na+ (inhibits above 100 mM) [Flynn 1980]; NH4+ (requirement) [Flynn 1980]; NH4+ (can replace K+) [Flynn 1980]; NH4+ (inhibits above 100 mM) [Flynn 1980]
Activators (+) in Trypanosoma brucei: CO2 (activation, kinetics) [Callens 1992]; D-fructose 1,6-diphosphate (activation) [Callens 1992, Flynn 1981, Flynn 1980]; D-fructose 1,6-diphosphate (slight) [Callens 1992]; D-fructose 2,6-diphosphate (activation) [Callens 1992]; D-fructose 2,6-diphosphate (best activator) [Callens 1992]; D-fructose diphosphate (activation) [Callens 1992]; D-glucose 1,6-diphosphate (slight activation) [Callens 1992]; D-ribose 1-diphosphate 5-phosphate (activation, kinetics, much more effective than fructose 1,6-diphosphate or glucose 1,6-diphosphate) [Callens 1992]; D-Ribulose 1,5-diphosphate (activation) [Callens 1992]; D-Ribulose 1,5-diphosphate (kinetics) [Callens 1992]; D-Ribulose 1,5-diphosphate (much more effective than fructose 1,6-diphosphate or glucose 1,6-diphosphate) [Callens 1992]; D-fructose 1,6-diphosphate (allosteric activation together with phosphoenolpyruvate) [Flynn 1981]; cysteine (activation, can replace dithiothreitol) [Flynn 1980]; D-fructose 1,6-diphosphate (kinetics) [Flynn 1980]; D-glucose 6-phosphate [Flynn 1980]; dithiothreitol (activation) [Flynn 1980]; GSH (activation, can replace dithiothreittol) [Flynn 1980]; D-fructose diphosphate (allosteric effector) [Ernest 1998]
Inhibitors (-) in Trypanosoma brucei: K+ (above 100 mM, activates below) [Flynn 1980]; Na+ (above 100 mM, activates below) [Flynn 1980]; NH4+ (above 100 mM, activates below) [Flynn 1980]
KM in Trypanosoma brucei: kinetic study [Callens 1992]; kinetic properties [Flynn 1981]; pH-dependence [Flynn 1981]; kinetics overview [Kayne 1973]; 0.082-0.4 mM for ADP (pH 7.4, 25°C) [Flynn 1980]; 0.098-0.1 mM for GDP (pH 7.4, 25°C) [Flynn 1980]; 0.41 mM for UDP (pH 7.4, 25°C) [Flynn 1980]; 2.53 mM for CDP (pH 7.4, 25°C) [Flynn 1980]; 0.098-0.1 mM for GDP (pH 7.5, 25°C) [Ernest 1998]
Source tissue in Trypanosoma brucei: cell culture [Kayne 1973, Flynn 1980]
Variants in Trypanosoma brucei: F463V (reduced affinity for fructose 1,6-diphosphate and fructose 2,6-diphosphate) [Ernest 1998]; R22G (strongly reduced affinity for fructose 1,6-diphosphate and fructose 2,6-diphosphate) [Ernest 1998]
Subunits in Trypanosoma brucei: structure overview [Kayne 1973]
Molecular weight in Trypanosoma brucei: overview [Kayne 1973]; 270000 Da (gel filtration) [Flynn 1980]
pH optimum in Trypanosoma brucei: effect of pH-values on kinetic properties [Callens 1992]; 6 [Callens 1992]; 6.5-7 [Flynn 1980]
Temperature optimum in Trypanosoma brucei: effect of temperature on kinetic properties [Callens 1992]; 25 °C (assay at) [Flynn 1980]
pI in Trypanosoma brucei: 7.95 (isoelectric focusing) [Ernest 1998]
Stability in Trypanosoma brucei: glycerol stabilizes during purification [Flynn 1980]; unstable in aqueous solution, thiol protecting agents and glycerol stabilize [Flynn 1980]
Storage in Trypanosoma brucei: 4°C, lyophilized lyzed trypanosomes, 3 h after resuspension, 20% loss of activity, storage in aqueous solution leads to a decrease in activity and cooperative nature of phosphoenolpyruvate-enzyme interaction [Flynn 1980]; glycerol, 25% w/v, or 0.1 mM dithiothreitol stabilizes, more effective under refrigerated conditions than at room temperature, KCl, MgSO4, EDTA, phosphoenolpyruvate, ADP or (NH4)2SO4 decreases stability at either 4°C or 17°C [Flynn 1980]
Purification in Trypanosoma brucei: partially purified enzyme preparations from various organisms: overview [Kayne 1973]; partial [Flynn 1980]

Protein in Sus scrofa: studied in [Kiffmeyer 1991, Kobayashi 1986, Kayne 1973, Feiden 2007, Pizzuto 2010, Feiden 2008]; M1 isozyme [Farrar 1995]
Reaction and mechanism in Sus scrofa: ATP + pyruvate = ADP + phosphoenolpyruvate (hyperbolic kinetics) [Farrar 1995]
Natural substrates and products in Sus scrofa: ADP + phosphoenolpyruvate -> ATP + pyruvate [Feiden 2008]
Substrates and products in Sus scrofa: ADP + phosphoenolpyruvate -> ATP + pyruvate [Kiffmeyer 1991, Kobayashi 1986, Kayne 1973, Farrar 1995, Feiden 2007, Pizzuto 2010]; specificity overview [Kayne 1973]
Cofactors in Sus scrofa: ADP [Feiden 2007, Pizzuto 2010, Feiden 2008]
Activators (+) in Sus scrofa: D-fructose 1,6-diphosphate (activation) [Kiffmeyer 1991, Kobayashi 1986]; D-fructose diphosphate (activation) [Kiffmeyer 1991]; D-fructose 1,6-diphosphate (not) [Farrar 1995]; not activated by fructose 1,6-bisphosphate [Feiden 2007]; Triton X-100 (50% increase of activity of the bound enzyme only) [Feiden 2007]
Inhibitors (-) in Sus scrofa: no substrate inhibition at pH-optimum [Kobayashi 1986]; not inhibited by L-alanine [Feiden 2007]
KM in Sus scrofa: kinetic study [Kobayashi 1986]; 0.04-0.063 mM for phosphoenolpyruvate [Kobayashi 1986]; 0.2-0.35 mM for ADP [Kobayashi 1986]; kinetics overview [Kayne 1973]; 0.02-0.05 mM for phosphoenolpyruvate (bound enzyme) [Feiden 2007]; 0.02-0.03 mM for phosphoenolpyruvate (solubilized enzyme) [Feiden 2007]; 0.46 mM for ADP (solubilized enzyme) [Feiden 2007]; 0.52-0.56 mM for ADP (bound enzyme) [Feiden 2007]; 0.6 mM for ADP (at 25°C) [Pizzuto 2010]; 1.1 mM for phosphoenolpyruvate (at 25°C) [Pizzuto 2010]
Specific activity in Sus scrofa: 191 µmol/min/mg (pH 7.4, 22°C) [Farrar 1995]; 0.12 µmol/min/mg (sperm homogenate) [Feiden 2007]; 116.7 µmol/min/mg (after 972fold purification) [Feiden 2007]
Localisation in Sus scrofa: cytosol [Pizzuto 2010]; mitochondrion (mitochondrial phosphoenolpyruvate kinase is restricted to the matrix) [Pizzuto 2010]
Source tissue in Sus scrofa: heart [Kiffmeyer 1991, Kayne 1973]; dental pulp [Kobayashi 1986]; cell culture [Kayne 1973]; blood [Feiden 2007]; erythrocyte [Feiden 2007]; kidney [Feiden 2007]; spermatozoon (in the acrosome of the sperm head and in the fibrous sheath of the principal piece of the flagellum) [Feiden 2007]; liver [Pizzuto 2010]; spermatozoon (PK-S is found in the principal piece of the boar sperm flagellum and in the acrosomal region of the sperm head and at the head-midpiece junction) [Feiden 2008]
Subunits in Sus scrofa: tetramer (4 * 59000, SDS-PAGE) [Kiffmeyer 1991]; tetramer (4 * 63000, SDS-PAGE) [Kobayashi 1986]; structure overview [Kayne 1973]; tetramer (4 * 62000, liver enzyme, SDS-PAGE) [Kayne 1973]; tetramer (4 * 60000, SDS-PAGE, M1 isozyme) [Farrar 1995]
Molecular weight in Sus scrofa: 59000 Da (4 * 59000, SDS-PAGE) [Kiffmeyer 1991]; 237000 Da (sucrose density gradient centrifugation) [Kiffmeyer 1991]; 63000 Da (4 * 63000, SDS-PAGE) [Kobayashi 1986]; 250000 Da (gel filtration) [Kobayashi 1986]; overview [Kayne 1973]; 62000 Da (4 * 62000, liver enzyme, SDS-PAGE) [Kayne 1973]; 250000 Da [Kayne 1973]; 265000 Da (liver, gel filtration) [Kayne 1973]; 60000 Da (4 * 60000, SDS-PAGE, M1 isozyme) [Farrar 1995]; 230000 Da (sucrose density gradient centrifugation, M1 isozyme) [Farrar 1995]; 64500 Da (SDS-PAGE, subunit) [Feiden 2007]; 60000 Da (SDS-PAGE) [Pizzuto 2010]
pH optimum in Sus scrofa: 7.2 [Kiffmeyer 1991, Kobayashi 1986]; 7.4 [Farrar 1995]
pI in Sus scrofa: 8.2 [Kiffmeyer 1991]; 8 [Kobayashi 1986]; 8 (isoelectric focusing) [Farrar 1995]
Stability in Sus scrofa: the enzyme cannot be solubilized in detergents, but trypsin without loss of activity [Feiden 2007]
Organic solvents in Sus scrofa: cannot be solubilized in detergents without loss of activity [Feiden 2007]
Purification in Sus scrofa: partially purified enzyme preparations from various organisms: overview [Kayne 1973]; Fractogel EMD SO3- ion exchange chromatography and Fractogel EMD propyl (S) hydrophobic interaction chromatography [Feiden 2007]
Names used in Sus scrofa: PK-S [Feiden 2007]; PK-M1 [Feiden 2008]; PK-S (sperm-specific pyruvate kinase isoform) [Feiden 2008]

Protein in Busycotypus canaliculatum: studied in [Plaxton 1984]; channelled whelk, gastropod mollusc [Plaxton 1985]
Substrates and products in Busycotypus canaliculatum: ADP + phosphoenolpyruvate -> ATP + pyruvate [Plaxton 1984, Plaxton 1985]
Metals and ions in Busycotypus canaliculatum: K+ [Plaxton 1984, Plaxton 1985]; Mg2+ [Plaxton 1984, Plaxton 1985]; Mn2+ (can partially replace Mg2+) [Plaxton 1984, Plaxton 1985]; NH4+ (requirement) [Plaxton 1984, Plaxton 1985]; NH4+ (can replace K+) [Plaxton 1984, Plaxton 1985]; interacting effects of various activators and inhibitors [Plaxton 1985]
Activators (+) in Busycotypus canaliculatum: D-fructose 1,6-diphosphate (activation) [Plaxton 1984, Plaxton 1985]; D-fructose 2,6-diphosphate (activation) [Plaxton 1984]; asparagine (activation) [Plaxton 1985]; D-fructose 1,6-diphosphate (stimulates aerobic isozyme more strongly than anoxic isozyme) [Plaxton 1985]; D-fructose 1,6-diphosphate (synergism with Asp, PK-aerobic, not PK-anoxic) [Plaxton 1985]; interacting effects of various activators and inhibitors [Plaxton 1985]
Inhibitors (-) in Busycotypus canaliculatum: 2-oxoglutarate (not) [Plaxton 1984]; 3-phosphoglycerate (not) [Plaxton 1984]; ADP (at high concentrations; fructose 1,6-diphosphate partially restores) [Plaxton 1984]; AMP (MgAMP) [Plaxton 1984]; arginine phosphate (allosteric inhibitor; fructose 1,6-diphosphate restores) [Plaxton 1984]; ATP (MgATP2-) [Plaxton 1984, Plaxton 1985]; citrate (not) [Plaxton 1984]; glucose 6-phosphate (not) [Plaxton 1984]; isocitrate (not) [Plaxton 1984]; L-alanine (allosteric inhibitor; fructose 1,6-diphosphate restores) [Plaxton 1984]; L-lactate [Plaxton 1984]; L-phenylalanine (alanine and fructose 1,6-diphosphate protect, kinetics; allosteric inhibitor; pH-dependent) [Plaxton 1984]; malate (not) [Plaxton 1984]; MgATP2- (allosteric inhibitor; fructose 1,6-diphosphate restores) [Plaxton 1984]; no inhibition by acetyl-CoA, NADP+, succinate, glycerol 1-phosphate, fructose 6-phosphate, D-octopine, meso-alanopine, NH4Cl, Arg, Gly, taurine, creatine phosphate [Plaxton 1984]; oxaloacetate (not) [Plaxton 1984]; phosphate (not) [Plaxton 1984]; proline (allosteric inhibitor, fructose 1,6-diphosphate restores) [Plaxton 1984]; ADP (activators restore) [Plaxton 1985]; MgATP2- (activators restore activity) [Plaxton 1985]; interacting effects of various activators and inhibitors [Plaxton 1985]; phosphate (activators restore) [Plaxton 1985]
KM in Busycotypus canaliculatum: kinetic properties [Plaxton 1984]; 0.2-0.35 mM for ADP (pH 7.0, 20°C) [Plaxton 1984, Plaxton 1985]; kinetic parameters [Plaxton 1985]; 0.04-0.063 mM for phosphoenolpyruvate (in the absence of fructose 1,6-diphosphate) [Plaxton 1985]; 0.04-0.063 mM for phosphoenolpyruvate (in the presence of fructose 1,6-diphosphate) [Plaxton 1985]; 0.04-0.063 mM for phosphoenolpyruvate (pH 7.0, 20°C) [Plaxton 1985]
Specific activity in Busycotypus canaliculatum: 368 µmol/min/mg (isozyme PK-aerobic, pH 7.0, 20°C) [Plaxton 1984]
Source tissue in Busycotypus canaliculatum: muscle (radular retractor muscle) [Plaxton 1984]; muscle (red muscle) [Plaxton 1984]; hepatopancreas [Plaxton 1985]
Subunits in Busycotypus canaliculatum: tetramer (4 * 64400, PK-aerobic, SDS-PAGE) [Plaxton 1984]; tetramer (4 * 72600, PK-anoxic, SDS-PAGE) [Plaxton 1985]; tetramer (4 * 71000, PK-aerobic, SDS-PAGE) [Plaxton 1985]
Molecular weight in Busycotypus canaliculatum: 64400 Da (4 * 64400, PK-aerobic, SDS-PAGE) [Plaxton 1984]; 232600 Da (PK-anoxic, gel filtration) [Plaxton 1984]; 237500 Da (PK-aerobic, gel filtration) [Plaxton 1984]; 71000 Da (4 * 71000, PK-aerobic, SDS-PAGE) [Plaxton 1985]; 72600 Da (4 * 72600, PK-anoxic, SDS-PAGE) [Plaxton 1985]; 286000 Da (PK-aerobic, gel filtration) [Plaxton 1985]; 299800 Da (PK-anoxic, gel filtration) [Plaxton 1985]
pH optimum in Busycotypus canaliculatum: pH-dependence of phosphoenolpyruvate affinity [Plaxton 1984]; 7 (broad) [Plaxton 1984, Plaxton 1985]
pH range in Busycotypus canaliculatum: 6-8 (about 70% of maximal activity at pH 6 and about half-maximal activity at pH 8) [Plaxton 1984]
pI in Busycotypus canaliculatum: 5.42 (isozyme PK-anoxic, isoelectric focusing) [Plaxton 1984]; 5.81 (isozyme PK-aerobic, isoelectric focusing) [Plaxton 1984]
Stability in Busycotypus canaliculatum: 0.5 M sucrose and 0.1 M KCl stabilize [Plaxton 1985]
Storage in Busycotypus canaliculatum: 4°C, in 25 mM imidazole-HCl buffer, pH 7.1, 10 mM 2-mercaptoethanol, 1 mM EDTA, 0.5 M sucrose and 0.04% NaN3, concentrated by dialysis against solid polyethylene glycol, at least 4 weeks, isozyme PK-aerobic [Plaxton 1984, Plaxton 1985]
Purification in Busycotypus canaliculatum: aerobic and anoxic variants, i.e. isozymes PK-aerobic and PK-anoxic [Plaxton 1984, Plaxton 1985]

Protein in Escherichia coli: and strain B [Malcovati 1982, Kayne 1973, Gibriel 1975]; studied in [Tanaka 1995, Mattevi 1995, Boiteux 1983, Zhu 2010, Cunningham 2009]; pykA (A0A0H3JER5), pykF (P0AD62) (pykA (A0A0H3JER5): isozyme PK2; gene pykA; pykF (P0AD62): isozyme PK1; gene pykF) [Zoraghi 2010]; isozymes PykA and PykF encoded by genes pykA and pykF [Meza 2012]
Natural substrates and products in Escherichia coli: ADP + phosphoenolpyruvate -> ATP + pyruvate [Boiteux 1983, Cunningham 2009]; ATP + pyruvate -> ADP + phosphoenolpyruvate [Zoraghi 2010, Meza 2012]
Substrates and products in Escherichia coli: ADP + phosphoenolpyruvate -> ATP + pyruvate (positive cooperativity for phosphoenolpyruvate) [Malcovati 1982]; ADP + phosphoenolpyruvate -> ATP + pyruvate [Kayne 1973, Gibriel 1975, Tanaka 1995, Zhu 2010]; specificity overview [Kayne 1973]
Cofactors in Escherichia coli: ATP (activation) [Malcovati 1982]; ATP (isozyme PK II) [Malcovati 1982]; ADP [Zhu 2010, Cunningham 2009]; ATP [Zoraghi 2010, Meza 2012]
Metals and ions in Escherichia coli: Ca2+ (activation at low Mg2+ and low Ca2+-concentration) [Boiteux 1983]; Mg2+ (activation) [Boiteux 1983]; Mg2+ (required) [Zoraghi 2010, Meza 2012]
Activators (+) in Escherichia coli: D-fructose 1,6-diphosphate (activation) [Malcovati 1982]; D-glucose 6-phosphate (isozyme PK II) [Malcovati 1982]; D-ribose 5-phosphate (activation) [Malcovati 1982]; D-ribose 5-phosphate (isozyme PK II) [Malcovati 1982]; D-ribose 5-phosphate [Tanaka 1995]; D-fructose 1,6-bisphosphate (heterotropic activator of PK1, the modulation of oligomeric state by the allosteric effector D-fructose 1,6-bisphosphate does not occur at a concentration of 10 nM or above) [Zhu 2010]; phosphoenolpyruvate (homotropic activator of PK1, the modulation of oligomeric state by the allosteric effector phosphoenolpyruvate does not occur at a concentration of 10 nM or above) [Zhu 2010]
Inhibitors (-) in Escherichia coli: Ca2+ [Boiteux 1983]
KM in Escherichia coli: kinetics overview [Kayne 1973]; influence of fructose 1,6-bisphosphate on kinetics [Boiteux 1983]
Function in Escherichia coli: malfunction (pyruvate kinase-deficient Escherichia coli exhibits increased plasmid copy number and cyclic AMP levels) [Cunningham 2009]; metabolism (phosphoenolpyruvate enters the aromatic amino acids biosynthesis, metabolic flux distribution and Pyk activity in wild-type strain W3110 and in modified strains VH33, VH34 and VH35, overview) [Meza 2012]; physiological function (phosphoenolpyruvate is a key central metabolism intermediate that participates in glucose transport, as precursor in several biosynthetic pathways and it is involved in allosteric regulation of glycolytic enzymes) [Meza 2012]
Source tissue in Escherichia coli: cell culture [Malcovati 1982, Kayne 1973, Gibriel 1975]
Variants in Escherichia coli: generation of W3110 derivative strains VH33, VH34 and VH35, that lack the main phosphoenolpyruvate consumers phosphoenolpyruvate:sugar phosphotransferase system and pyruvate kinase isozymes PykA and PykF causing modifications on cell physiology, carbon flux distribution and aromatics production capacity, overview. The phosphoenolpyruvate:sugar phosphotransferase-deficient strain shows lower specific rates for growth, glucose consumption and acetate production as well as a higher biomass yield from glucose. The effects are even more pronounced by the additional inactivation of PykA or PykF. The wild-type and mutant strains are modified to overproduce L-phenylalanine. In resting cells experiments, compared to reference strain, a 10, 4 and 7fold higher aromatics yields from glucose are observed as consequence of PTS, PTS PykA and PTS PykF inactivation, overview [Meza 2012]
Subunits in Escherichia coli: tetramer (4 * 51000, isozyme PK I, SDS-PAGE) [Malcovati 1982]; tetramer (4 * 56000, isozyme PK II, SDS-PAGE) [Malcovati 1982]; structure overview [Kayne 1973]; tetramer [Kayne 1973]; homotetramer [Zhu 2010, Zoraghi 2010]
Molecular weight in Escherichia coli: 51000 Da (4 * 51000, isozyme PK I, SDS-PAGE) [Malcovati 1982]; 56000 Da (4 * 56000, isozyme PK II, SDS-PAGE) [Malcovati 1982]; 190000 Da (isozyme PK II) [Malcovati 1982]; 225000-240000 Da (isozyme PK I) [Malcovati 1982]; overview [Kayne 1973]; 100000 Da (sucrose density gradient centrifugation) [Kayne 1973]; 195000 Da [Zhu 2010]; 203000 Da (calculated from amino acid sequence) [Zhu 2010]
pH optimum in Escherichia coli: 7.5 (assay at) [Zoraghi 2010]; 7.2 (assay at) [Meza 2012]
Temperature optimum in Escherichia coli: 25 °C (assay at) [Malcovati 1982]; 37 °C (assay at) [Zoraghi 2010]; 30 °C (assay at) [Meza 2012]
Thermal stability in Escherichia coli: 55 °C (in 5 mM phosphate buffer, pH 7.5, isozyme PKI: t1/2: more than 1 h, isozyme PKII: t1/2: 2 min) [Malcovati 1982]
Storage in Escherichia coli: 0-4°C, in 10 mM Tris, pH 7.5, 1 mM EDTA, 2 mM 2-mercaptoethanol, 1-10 mg isozyme PK I/ml, up to 9 months, in 10 mM Tris, 1 mM EDTA, 2 mM 2-mercaptoethanol, 0.15 M KCl, pH 8, 0.5-1 mg isozyme PK II/ml, up to 6 months [Malcovati 1982]; K+ stabilize during storage, NH4+ or Na+ less efficiently [Malcovati 1982]
Cloning in Escherichia coli: gene pykA, phylogenetic tree, expression of His-tagged isozyme PK2 in Escherichia coli strain BL21(DE3) [Zoraghi 2010]; gene pykf, phylogenetic tree, expression of His-tagged isozyme PK1 in Escherichia coli strain BL21(DE3) [Zoraghi 2010]
Purification in Escherichia coli: 2 non-interconvertible forms, isozyme PK I: at room temperature [Malcovati 1982]; partially purified enzyme preparations from various organisms: overview [Kayne 1973]; recombinant His-tagged isozyme PK1 from Escherichia coli strain BL21(DE3) by nickel affiniy chromatography [Zoraghi 2010]; recombinant His-tagged isozyme PK2 from Escherichia coli strain BL21(DE3) by nickel affiniy chromatography [Zoraghi 2010]
Names used in Escherichia coli: PK1 [Zhu 2010]; PYK [Cunningham 2009, Meza 2012]

Protein in Toxoplasma gondii: pk (Q969A2) [Maeda 2003, Bakszt 2010]; studied in [Saito 2008]
Reaction and mechanism in Toxoplasma gondii: ATP + pyruvate = ADP + phosphoenolpyruvate (modeling of the catalytic mechanism, overview) [Bakszt 2010]
Natural substrates and products in Toxoplasma gondii: ATP + pyruvate -> ADP + phosphoenolpyruvate [Bakszt 2010]
Substrates and products in Toxoplasma gondii: ADP + phosphoenolpyruvate -> ATP + pyruvate [Maeda 2003, Saito 2008]; GDP + phosphoenolpyruvate -> GTP + pyruvate (preference for GDP) [Saito 2008]; IDP + phosphoenolpyruvate -> ITP + pyruvate [Saito 2008]
Cofactors in Toxoplasma gondii: ADP [Saito 2008]; ATP [Bakszt 2010]
Metals and ions in Toxoplasma gondii: catalytic activity is independent of K+ [Saito 2008]
Activators (+) in Toxoplasma gondii: D-fructose 1,6-diphosphate (not) [Maeda 2003]; D-glucose 6-phosphate (radically activates) [Maeda 2003]; no allosteric or regulatory effects are observed in the presence of D-fructose 1,6-diphosphate, D-fructose 2,6-diphosphate, D-glucose 6-phosphate, D-ribose 5-phosphate, AMP, ATP, ITP, AMP, L-His, L-Ser, L-Ala, L-Glu, Gln, L-Thr, L-Met, Gly, L-le, L-Asn, L-Cys, L-Pro, L-Arg, L-Lys, L-Phe, L-Trp, L-Leu, L-Asp, L-Val (1 mM each), L-Tyr (0.5 mM), or 0.1 mM acetyl-CoA [Saito 2008]; D-fructose 1,6-bisphosphate (increases the affinity and reduces the cooperativity of substrate binding, increases Vmax by 20%) [Bakszt 2010]; D-fructose 2,6-bisphosphate [Bakszt 2010]; D-glucose 6-phosphate (classic allosteric activation with a 6fold reduction in the apparent Km and no effect on the Vmax) [Bakszt 2010]; no significant effect by D-fructose 6-phosphate and D-ribulose 1,5-bisphosphate [Bakszt 2010]
Inhibitors (-) in Toxoplasma gondii: AMP (not) [Maeda 2003]; MgATP2- [Maeda 2003]; GDP [Saito 2008]; GTP (0.1 mM GTP reduces the Vmax by 10%) [Saito 2008]; IDP [Saito 2008]; D-Fructose 1-phosphate (allosteric inhibitor with a 40% reduction in the Vmax) [Bakszt 2010]; D-glucose 1-phosphate (allosteric inhibitor with a 40% reduction in the Vmax) [Bakszt 2010]; no significant effect by D-fructose 6-phosphate and D-ribulose 1,5-bisphosphate [Bakszt 2010]
Ki in Toxoplasma gondii: 1.77 mM for MgATP2- (37°C, pH 7.0) [Maeda 2003]
KM in Toxoplasma gondii: 0.0544 mM for GDP (PykII, in 100 mM Tris-HCl,pH 8.5, at 37°C) [Saito 2008]; 0.116 mM for phosphoenolpyruvate (PykII, in 100 mM Tris-HCl,pH 8.5, at 37°C) [Saito 2008]; 0.193 mM for IDP (PykII, in 100 mM Tris-HCl,pH 8.5, at 37°C) [Saito 2008]; 7.99 mM for ADP (PykII, in 100 mM Tris-HCl,pH 8.5, at 37°C) [Saito 2008]
kcat in Toxoplasma gondii: 47.6 s-1 for ADP (PykII, in 100 mM Tris-HCl,pH 8.5, at 37°C) [Saito 2008]; 110 s-1 for GDP (PykII, in 100 mM Tris-HCl,pH 8.5, at 37°C) [Saito 2008]; 131 s-1 for IDP (PykII, in 100 mM Tris-HCl,pH 8.5, at 37°C) [Saito 2008]
kcat/KM in Toxoplasma gondii: 6 mM-1 s-1 for ADP (PykII, in 100 mM Tris-HCl,pH 8.5, at 37°C) [Saito 2008]; 681 mM-1 s-1 for IDP (PykII, in 100 mM Tris-HCl,pH 8.5, at 37°C) [Saito 2008]; 2020 mM-1 s-1 for GDP (PykII, in 100 mM Tris-HCl,pH 8.5, at 37°C) [Saito 2008]
Function in Toxoplasma gondii: metabolism (pyruvate kinase catalyzes the final step in glycolysis converting phosphoenolpyruvate to pyruvate, it is a central metabolic regulator) [Bakszt 2010]; allosteric site structure and regulation, overview. Comparison of the B domain open and closed conformation shows reorientation of the monomers with a concomitant change in the buried surface among adjacent monomers. The change in the buried surface is associated with significant B domain movements in one of the interacting monomers. A loop in the interface between the A and B domains plays an important role linking the position of the B domain to the buried surface among monomers through two alpha-helices. An unusual ordered conformation is observed in one of the allosteric binding domains, it is related to a specific apicomplexan insertion [Bakszt 2010]
Localisation in Toxoplasma gondii: apicoplast [Saito 2008]; mitochondrion [Saito 2008]
Source tissue in Toxoplasma gondii: tachyzoite [Saito 2008]
Subunits in Toxoplasma gondii: tetramer (4 * 57000, SDS-PAGE) [Maeda 2003]; tetramer (each monomer is composed of four domains: A, B, C and N, structure, overview. The central A domain, residues I59-G124 and V224-C393, is composed of an (alpha/beta)8 barrel. The B-domain, P125-P223, is composed of only beta-strands and random coils. The catalytic site is located at the interface of these two domains, where residues in domain A interact with PEP and ADP and residues from the B domain contact ADP and Mg2+. The C domain, residues V394-E531, is composed of alpha and beta structural elements. It contains the effector binding/allosteric site. The N-terminal domain includes the first fifty amino acids of the protein and is a helix-loop-helix motif, however in the TgPK1 only a single helix is observed) [Bakszt 2010]
Molecular weight in Toxoplasma gondii: 57000 Da (4 * 57000, SDS-PAGE) [Maeda 2003]; 220000-240000 Da (gel filtration) [Maeda 2003]; 77000 Da (purified recombinant protein) [Saito 2008]
pH optimum in Toxoplasma gondii: 7 [Maeda 2003]; 8.5 [Saito 2008]
pH range in Toxoplasma gondii: 8-9.5 (more than 80% of the maximal activity is observed between pH 8.0 and pH 9.5) [Saito 2008]
pH stability in Toxoplasma gondii: 7 (at pH 7.0, the activity of PyKII is 50% of the maximal activity) [Saito 2008]
Thermal stability in Toxoplasma gondii: no loss with one cycle of freezing and thawing [Maeda 2003]
Stability in Toxoplasma gondii: the enzyme activity remains stable after one freeze-thaw cycle [Saito 2008]
Storage in Toxoplasma gondii: 4°C, in 20 mM Tris-HCl, pH 7.0, 30% glycerol, 200 mM KCl, stable for 1 week [Maeda 2003]; 4°C, 20 mM Tris-HCl, pH 7.0, and 30% glycerol, 1 week, remains stable [Saito 2008]
Crystal structure in Toxoplasma gondii: purified recombinant N-terminally His6-tagged full-length and N-terminaly truncated enzymes, with the B domain in the open and closed conformations, crystals of the truncated TgPK1 are grown in the presence of K+, Mg2+, and inhibitor, X-ray diffraction structure determination and analysis [Bakszt 2010]
Cloning in Toxoplasma gondii: expressed in Escherichia coli BL21(DE3) cells [Saito 2008]
Purification in Toxoplasma gondii: DEAE-Toyo Pearl 650 column chromatography and glutathione Sepharose column chromatography [Saito 2008]
Names used in Toxoplasma gondii: PyKII [Saito 2008]; PK1 [Bakszt 2010]

Protein in Trachemys scripta elegans: pyruvate kinase (Q9I8C5), pyruvate kinase (Q9PU23) [Mattice 2018]
Natural substrates and products in Trachemys scripta elegans: ADP + phosphoenolpyruvate -> ATP + pyruvate [Mattice 2018]
Metals and ions in Trachemys scripta elegans: Mg2+ (required) [Mattice 2018]
Activators (+) in Trachemys scripta elegans: fructose 1,6-bisphosphate (Ka of liver enzyme is 0.029 mM, of anoxic liver enzyme 0.0032 mM) [Mattice 2018]; L-aspartate has no significant effect on the activity of the liver enzyme at 0-20 mM [Mattice 2018]; neither L-aspartate nor fructose 1,6-bisphosphate has an influence on muscle pyruvate kinase in terms of activation [Mattice 2018]
Inhibitors (-) in Trachemys scripta elegans: ATP [Mattice 2018]; KCl [Mattice 2018]; L-alanine [Mattice 2018]; Lactate [Mattice 2018]; no inhibiton by L-alanine [Mattice 2018]; Urea [Mattice 2018]
IC50 in Trachemys scripta elegans: 0.01 mM for L-alanine (anoxic liver enzyme, pH 7.2, 22°C) [Mattice 2018]; 0.1 mM for L-alanine (liver enzyme, pH 7.2, 22°C) [Mattice 2018]; 1.1 mM for ATP (anoxic liver enzyme, pH 7.2, 22°C, in presence of fructose 1,6-bisphosphate) [Mattice 2018]; 2 mM for ATP (liver enzyme, pH 7.2, 22°C, in presence of fructose 1,6-bisphosphate) [Mattice 2018]; 2.5 mM for ATP (liver enzyme, pH 7.2, 22°C) [Mattice 2018]; 2.7 mM for ATP (anoxic liver enzyme, pH 7.2, 22°C) [Mattice 2018]; 7.9 mM for ATP (anoxic muscle enzyme, pH 7.2, 22°C) [Mattice 2018]; 11.6 mM for ATP (muscle enzyme, pH 7.2, 22°C) [Mattice 2018]; 34.4 mM for Lactate (muscle enzyme, pH 7.2, 22°C) [Mattice 2018]; 51 mM for KCl (anoxic muscle enzyme, pH 7.2, 22°C) [Mattice 2018]; 54 mM for KCl (muscle enzyme, pH 7.2, 22°C) [Mattice 2018]; 131 mM for Lactate (anoxic liver enzyme, pH 7.2, 22°C) [Mattice 2018]; 177.6 mM for Lactate (anoxic muscle enzyme, pH 7.2, 22°C) [Mattice 2018]; 187 mM for Lactate (liver enzyme, pH 7.2, 22°C) [Mattice 2018]; 410 mM for KCl (anoxic liver enzyme, pH 7.2, 22°C) [Mattice 2018]; 433 mM for KCl (liver enzyme, pH 7.2, 22°C) [Mattice 2018]; 1406 mM for Urea (anoxic muscle enzyme, pH 7.2, 22°C) [Mattice 2018]; 1410 mM for Urea (liver enzyme, pH 7.2, 22°C) [Mattice 2018]; 1901 mM for Urea (muscle enzyme, pH 7.2, 22°C) [Mattice 2018]; 1980 mM for Urea (anoxic liver enzyme, pH 7.2, 22°C) [Mattice 2018]
KM in Trachemys scripta elegans: 0.011 mM for phosphoenolpyruvate (muscle enzyme, pH 7.2, 22°C) [Mattice 2018]; 0.029 mM for phosphoenolpyruvate (muscle enzyme, pH 6.6, 22°C) [Mattice 2018]; 0.051 mM for phosphoenolpyruvate (liver enzyme, pH 6.6, 22°C) [Mattice 2018]; 0.057 mM for phosphoenolpyruvate (anoxic muscle enzyme, pH 6.6, 22°C) [Mattice 2018]; 0.061 mM for phosphoenolpyruvate (anoxic muscle enzyme, pH 7.2, 22°C) [Mattice 2018]; 0.092 mM for phosphoenolpyruvate (anoxic liver enzyme, pH 6.6, 22°C) [Mattice 2018]; 0.12 mM for ADP (liver enzyme, pH 7.2, 22°C) [Mattice 2018]; 0.13 mM for ADP (anoxic liver enzyme, pH 7.2, 22°C) [Mattice 2018]; 0.2 mM for ADP (muscle enzyme, pH 7.2, 22°C) [Mattice 2018]; 0.28 mM for ADP (anoxic muscle enzyme, pH 7.2, 22°C) [Mattice 2018]; 0.31 mM for phosphoenolpyruvate (liver enzyme, pH 7.2, 22°C) [Mattice 2018]; 0.55 mM for phosphoenolpyruvate (anoxic liver enzyme, pH 7.2, 22°C) [Mattice 2018]
Specific activity in Trachemys scripta elegans: 0.49-1.32 µmol/min/mg (purified native liver enzyme, pH 7.2, 22°C) [Mattice 2018]; 11.8-14.5 µmol/min/mg (purified native muscle enzyme, pH 7.2, 22°C) [Mattice 2018]
Source tissue in Trachemys scripta elegans: liver (liver-specific isozyme) [Mattice 2018]; muscle (muscle-specific isozyme) [Mattice 2018]
Post-translational modification in Trachemys scripta elegans: alkylation (lysine methylation increases dramatically in the anoxic state by 70% relative to the control condition) [Mattice 2018]; alkylation (lysine methylation of muscle PK increases significantly by 43% in the anoxic state compared to control) [Mattice 2018]; phosphoprotein (anoxic red muscle PK shows a 42% increase in threonine phosphorylation relative to the control. But there are no significant differences in neither tyrosine nor serine residue phosphorylation between the control and anoxic states) [Mattice 2018]; phosphoprotein (liver PK shows 60% increased threonine phosphorylation levels in the anoxic state compared to control. Conversely, phosphorylation on tyrosine residues decreases by 26% for anoxic PK relative to control, whereas serine phosphorylation is unchanged) [Mattice 2018]
Subunits in Trachemys scripta elegans: x * 57000, SDS-PAGE [Mattice 2018]
pH optimum in Trachemys scripta elegans: 7.2 (assay at) [Mattice 2018]
Temperature optimum in Trachemys scripta elegans: 22 °C (assay at) [Mattice 2018]
Purification in Trachemys scripta elegans: native enzyme from liver by two different steps of cation exchange chromatography, 7.3fold [Mattice 2018]; native enzyme from red muscle by cation exchange chromatography, 82.8-97.6fold to homogeneity [Mattice 2018]
Names used in Trachemys scripta elegans: liver PK [Mattice 2018]; muscle PK [Mattice 2018]

References:
[Callens 1992] Callens, M.; Opperdoes, F.R. Some kinetic properties of pyruvate kinase from Trypanosoma brucei (1992), Mol. Biochem. Parasitol., 50, 235-243.
[Kiffmeyer 1991] Kiffmeyer, W.R.; Farrar, W.W. Purification and properties of pig heart pyruvate kinase (1991), J. Protein Chem., 10, 585-591.
[Kobayashi 1986] Kobayashi, H.; Ozawa, K.; Yamada, S. Physical and catalytic properties of pyruvate kinase from pig dental pulp (1986), Arch. Oral Biol., 31, 559-563.
[Flynn 1981] Flynn, I.W.; Bowman, I.B.R. Some kinetic properties of pyruvate kinase from Trypanosoma brucei: influence of pH and fructose-1,6-diphosphate (1981), Mol. Biochem. Parasitol., 4, 95-106.
[Malcovati 1982] Malcovati,M.; Valentini, G. AMP- and fructose 1,6-bisphosphate-activated pyruvate kinases from Escherichia coli (1982), Methods Enzymol., 90, 170-179.
[Plaxton 1984] Plaxton, W.C.; Storey, K.B. Purification and properties of aerobic and anoxic forms of pyruvate kinase from red muscle tissue of the channelled whelk, Busycotypus canaliculatum (1984), Eur. J. Biochem., 143, 257-265.
[Plaxton 1985] Plaxton, W.C.; Storey, K.B. Purification and properties of aerobic and anoxic forms of pyruvate kinase from the hepatopancreas of the channelled whelk, Busycotypus canaliculatum (1985), Arch. Biochem. Biophys., 243, 195-205.
[Kayne 1973] Kayne, F.J. Pyruvate kinase (1973), The Enzymes,3rd Ed. (Boyer,P. D. ,ed. ), 8, 353-382.
[Flynn 1980] Flynn, I.W.; Bowman, I.B.R. Purification and characterization of pyruvate kinase from Trypanosoma brucei (1980), Arch. Biochem. Biophys., 200, 401-409.
[Gibriel 1975] Gibriel, A.J.; Doelle, H.W. Investigation into pyruvate kinases from Escherichia coli K-12 grown under aerobic and anaerobic conditions (1975), Microbios, 12, 179-197.
[Ernest 1998] Ernest, I.; Callens, M.; Uttaro, A.D.; Chevalier, N.; Opperdoes, F.R.; Muirhead, H.; Michels, P.A. Pyruvate kinase of Trypanosoma brucei: overexpression, purification, and functional characterization of wild-type and mutated enzyme (1998), Protein Expr. Purif., 13, 373-382.
[Farrar 1995] Farrar, G.; Farrar, W.W. Purification and properties of the pyruvate kinase isozyme M1 from the pig brain (1995), Int. J. Biochem. Cell Biol., 27, 1145-1151.
[Tanaka 1995] Tanaka, K.; Sakai, H.; Ohta, T.; Matsuzawa, H. Molecular cloning of the genes for pyruvate kinase of two bacilli, Bacillus psychrophilus and Bacillus licheniformis, and comparison of the properties of the enzymes produced in Escherichia coli (1995), Biosci. Biotechnol. Biochem., 59, 1536-1542.
[Maeda 2003] Maeda, T.; Saito, T.; Oguchi, Y.; Nakazawa, M.; Takeuchi, T.; Asai, T. Expression and characterization of recombinant pyruvate kinase from Toxoplasma gondii tachyzoites (2003), Parasitol. Res., 89, 259-265.
[Mattevi 1995] Mattevi, A.; Valentini, G.; Rizzi, M.; Speranza, M.L.; Bolognesi, M.; Coda, A. Crystal structure of Escherichia coli pyruvate kinase type I: molecular basis of the allosteric transition (1995), Structure, 3, 729-741.
[Boiteux 1983] Boiteux, A.; Markus, M.; Plesser, T.; Hess, B.; Malcovati, M. Analysis of progress curves. Interaction of pyruvate kinase from Escherichia coli with fructose 1,6-bisphosphate and calcium ions (1983), Biochem. J., 211, 631-640.
[Feiden 2007] Feiden, S.; Stypa, H.; Wolfrum, U.; Wegener, G.; Kamp, G. A novel pyruvate kinase (PK-S) from boar spermatozoa is localized at the fibrous sheath and the acrosome (2007), Reproduction, 134, 81-95.
[Pizzuto 2010] Pizzuto, R.; Paventi, G.; Atlante, A.; Passarella, S. Pyruvate kinase in pig liver mitochondria (2010), Arch. Biochem. Biophys., 495, 42-48.
[Zhu 2010] Zhu, T.; Bailey, M.F.; Angley, L.M.; Cooper, T.F.; Dobson, R.C. The quaternary structure of pyruvate kinase type 1 from Escherichia coli at low nanomolar concentrations (2010), Biochimie, 92, 116-120.
[Cunningham 2009] Cunningham, D.S.; Liu, Z.; Domagalski, N.; Koepsel, R.R.; Ataai, M.M.; Domach, M.M. Pyruvate kinase-deficient Escherichia coli exhibits increased plasmid copy number and cyclic AMP levels (2009), J. Bacteriol., 191, 3041-3049.
[Saito 2008] Saito, T.; Nishi, M.; Lim, M.I.; Wu, B.; Maeda, T.; Hashimoto, H.; Takeuchi, T.; Roos, D.S.; Asai, T. A novel GDP-dependent pyruvate kinase isozyme from Toxoplasma gondii localizes to both the apicoplast and the mitochondrion (2008), J. Biol. Chem., 283, 14041-14052.
[Feiden 2008] Feiden, S.; Wolfrum, U.; Wegener, G.; Kamp, G. Expression and compartmentalisation of the glycolytic enzymes GAPDH and pyruvate kinase in boar spermatogenesis (2008), Reprod. Fertil. Dev., 20, 713-723.
[Zoraghi 2010] Zoraghi, R.; See, R.H.; Gong, H.; Lian, T.; Swayze, R.; Finlay, B.B.; Brunham, R.C.; McMaster, W.R.; Reiner, N.E. Functional analysis, overexpression, and kinetic characterization of pyruvate kinase from methicillin-resistant Staphylococcus aureus (2010), Biochemistry, 49, 7733-7747.
[Meza 2012] Meza, E.; Becker, J.; Bolivar, F.; Gosset, G.; Wittmann, C. Consequences of phosphoenolpyruvate:sugar phosphotranferase system and pyruvate kinase isozymes inactivation in central carbon metabolism flux distribution in Escherichia coli (2012), Microb. Cell Fact., 11, 127.
[Bakszt 2010] Bakszt, R.; Wernimont, A.; Allali-Hassani, A.; Mok, M.W.; Hills, T.; Hui, R.; Pizarro, J.C. The crystal structure of Toxoplasma gondii pyruvate kinase 1 (2010), PLoS ONE, 5, e12736.
[Mattice 2018] Mattice, A.M.S.; MacLean, I.A.; Childers, C.L.; Storey, K.B. Characterization of pyruvate kinase from the anoxia tolerant turtle, Trachemys scripta elegans a potential role for enzyme methylation during metabolic rate depression (2018), PeerJ, 6, e4918 .